agmatinase (Agmatinase, speB, UniProt P60651)

Organism: Escherichia coli K-12
EC: 3.5.3.11
Copies in the complex: 2

Function
Involved in agmatinase activity. Catalyzes the formation of putrescine from agmatine.

Reactions catalysed
Agmatine + Water => Urea + Putrescine